Pathway figure: Significant signaling pathway networks in each group
Paper: PMC4594188
Text mining of the figure suggests these Homo sapiens genes: SP100, MYC, DEFA1, REL, PITX2
